Pathway: glycolysis
Organism: Neocallimastix frontalis (Rumen fungus)

Class: Carbohydrate degradation

Sub-pathway: pyruvate from D-glyceraldehyde 3-phosphate
Step 4 of 5: Enolase, UniProt P42894, EC 4.2.1.11
  (2R)-2-phosphoglycerate = phosphoenolpyruvate + H2O [RHEA:10164]
  Cofactors: Mg(2+)
  Location: Cytoplasm
